Methionine import ATP-binding protein MetN (gene METN, UniProt Q6G2E2, HMDBP13324)

Organism: Bartonella henselae str. Houston-1
EC: 7.4.2.11
Specific function: Part of the ABC transporter complex MetNIQ involved in methionine import. Responsible for energy coupling to the transport system.
Domains: ABC_tran (PF00005), NIL (PF09383)

Pathways:
ABC transporters (map02010)

Gene Ontology:
Cellular component: plasma membrane
Molecular function: ATP binding; ABC-type D-methionine transporter activity

References:
PMID 15210978